Candidate Homo sapiens genes, from OCR of the figure and alias matching: GAL, GLA, GLB1, GBA1, GALC, SMPD1

Caption: Sphingolipid metabolism pathway. Hydrolytic enzymes involved in lysosomal sphingolipid metabolism are highlighted by their corresponding gene names (red boxes). The ceramides and their metabolites (green boxes) and choline and its metabolite (blue boxes) are also depicted. For the genes analyzed in this study, the enzyme names are shown beneath the gene symbols
Paper: Lysosomal Network Defects in Early-Onset Parkinson’s Disease Patients Carrying Rare Variants in Lysosomal Hydrolytic Enzyme Genes. Alba Pascual, et al. Int J Mol Sci. 2025 Oct;26(19). PMC12525278, F1
Pathway figure: Sphingolipid metabolism pathway
